Bone marrow proteoglycan (gene PRG2, UniProt P13727, HMDBP07954, locus 11q12); also called BMPG, EMBP, Eosinophil granule major basic protein, MBP, Pregnancy-associated major basic protein, Proteoglycan 2

Organism: Homo sapiens
Location: secretory vesicle; Eosinophil granule major basic protein:Cytoplasmic vesicle
General function: Involved in binding
Specific function: Cytotoxin and helminthotoxin. Also induces non-cytolytic histamine release from human basophils. Involved in antiparasitic defense mechanisms and immune hypersensitivity reactions. The proform acts as a proteinase inhibitor, reducing the activity of PAPPA
Domains: Lectin_C (PF00059)

Associated metabolites
Calcium

Gene Ontology
Function: binding
Process: immune response; immune system process

References
PMID 15489334, PMID 16959974, PMID 16554811, PMID 18694936, PMID 2501794, PMID 7539791, PMID 3171483, PMID 2323577, PMID 3199069, PMID 1565101, PMID 7531438, PMID 8507662, PMID 7685339, PMID 3410852, PMID 3422083, PMID 7508748, PMID 2584934, PMID 7524900, PMID 8137941, PMID 7526035, PMID 10491647, PMID 10913121, PMID 12421832, PMID 11319227